TNFA transactivates HER2 receptor and induces cell proliferation
Tumor Necrosis Factor α Blockade: An Opportunity to Tackle Breast Cancer. María Florencia Mercogliano, et al. Front Oncol. 2020;10:584. PMC7189060, Figure 4

TNFα transactivates HER2 receptor and induces cell proliferation. TNFα, acting mainly through TNFR1, activates p42/p44MAPK, JNK, and c-Src. This last kinase phosphorylates HER2 and induces HER2/HER3 heterodimer formation and activation of PI3K/Akt pathway. JNK and Akt activates NF-κB that induces transcription of cyclin D1 and Bcl-xL. TNFα, soluble TNFα; TNFR1, TNFα receptor 1.
